A compound

Properties
- Formula: C10H14O
- Exact mass: 150.1045
- Mol weight: 150.22

Name of this compound: 2-tert-Butylphenol
KEGG compound C14130

Comment
- 3-tert-Butylphenol
- 4-tert-Butylphenol

Cross-references
- CAS: 88-18-6
- PubChem: 7846944
- ChEBI: 34305
- J-GLOBAL: J44.174K
